Pathway figure: Serglycin Is Involved in TGFB Induced Epithelial-Mesenchymal Transition and Is Highly Expressed by Immune Cells in Breast Cancer Tissue
Paper: Serglycin Is Involved in TGF-β Induced Epithelial-Mesenchymal Transition and Is Highly Expressed by Immune Cells in Breast Cancer Tissue. Marta Tellez-Gabriel, et al. Front Oncol. 2022;12:868868. PMC9047906, F5
Automatic matches of the figure's words to Homo sapiens gene names (unchecked): CREB1, TEAD1, ZEB1, SRGN, CD44, SMAD2, SMAD3, SMAD4, TGFB1, TGFB2

Caption: The serglycin signaling network. In this manuscript we identify serglycin to be a TGF-β responsive gene that is induced during epithelial mesenchymal transition (EMT), and we propose that ZEB1 might be a potential transcription factor that can induce serglycin expression. From previous publication, serglycin has been shown to be able to act in an autocrine manner through the TGF-β pathway and via the YAP transcriptional co-activator. Several lines of evidence show that immune and stromal cells are major contributors of serglycin in the tumor microenvironment, and we hypothesize that expression of serglycin in the tumor microenvironment can stimulate breast cancer cells to undergo EMT.
